SH2-B Promotes Insulin Receptor Substrate 1 (IRS1)- and IRS2-mediated Activation of the Phosphatidylinositol 3-Kinase Pathway in Response to Leptin
SH2-B Promotes Insulin Receptor Substrate 1 (IRS1)- and IRS2-mediated Activation of the Phosphatidylinositol 3-Kinase Pathway in Response to Leptin. Chaojun Duan, et al. J Biol Chem. ;279(42):10.1074/jbc.M408495200. PMC3874232, Fig. 7

SH2-B binds to and potentiates activation of JAK2, globally enhancing the activation of pathways downstream of JAK2 (mechanism 1). SH2-B binds simultaneously to both JAK2 and IRS1 or IRS2, mediating a JAK2/SH2-B/IRS1 or IRS2 complexes. Consequently, SH2-B mediates specifically tyrosine phosphorylation of IRS1 and IRS2, resulting in activation of the PI 3-kinase pathway (mechanism 2).

Text mining of the figure suggests these Homo sapiens genes: AKT1, IRS2, AKT3, SH2B1, JAK2, SART3, AKT2
